MNXR199843: medium-chain-enoyl-CoA hydratase

Reaction: a medium-chain (3S)-3-hydroxyacyl-CoA = a medium-chain (2E)-2-enoyl-CoA + H2O
Not balanced or not checked.
EC numbers: 4.2.1.74 (medium-chain-enoyl-CoA hydratase)

The same reaction in each source database:
- MetaCyc RXN-23155: a medium-chain (3S)-3-hydroxyacyl-CoA <=> a medium-chain (2E)-2-enoyl-CoA + H2O
